L-arginine biosynthesis in Haemophilus ducreyi (strain 35000HP / ATCC 700724)

Class: Amino-acid biosynthesis

Regulator: Arginine repressor, gene argR (HD_0262), UniProt Q7VP42
  Location: Cytoplasm
  Function: Regulates arginine biosynthesis genes.

Sub-pathway: N(2)-acetyl-L-ornithine from L-glutamate
Step 1 of 4: Amino-acid acetyltransferase, gene argA (HD_1384), UniProt Q7VLN8, EC 2.3.1.1
  L-glutamate + acetyl-CoA = N-acetyl-L-glutamate + CoA + H(+) [RHEA:24292]
  Location: Cytoplasm
  Evidence for the pathway: by sequence model
Step 2 of 4: Acetylglutamate kinase, gene argB (HD_0891), UniProt Q7VMS6, EC 2.7.2.8
  N-acetyl-L-glutamate + ATP = N-acetyl-L-glutamyl 5-phosphate + ADP [RHEA:14629]
  Location: Cytoplasm
  Function: Catalyzes the ATP-dependent phosphorylation of N-acetyl-L-glutamate.
  Evidence for the pathway: by sequence model
Step 4 of 4: Acetylornithine aminotransferase, gene argD (HD_0892), UniProt Q7VMS5, EC 2.6.1.11
  N(2)-acetyl-L-ornithine + 2-oxoglutarate = N-acetyl-L-glutamate 5-semialdehyde + L-glutamate [RHEA:18049]
  Cofactors: pyridoxal 5'-phosphate
  Location: Cytoplasm
  Evidence for the pathway: by sequence model

Sub-pathway: carbamoyl phosphate from bicarbonate
Step 1 of 1: Carbamoyl phosphate synthase small chain, gene carA (HD_0235), UniProt Q7VP66, EC 6.3.5.5
  hydrogencarbonate + L-glutamine + 2 ATP + H2O = carbamoyl phosphate + L-glutamate + 2 ADP + phosphate + 2 H(+) [RHEA:18633]
  L-glutamine + H2O = L-glutamate + NH4(+) [RHEA:15889]
  Evidence for the pathway: by sequence model
Step 1 of 1: Carbamoyl phosphate synthase large chain, gene carB (HD_0233), UniProt Q7VP67, EC 6.3.4.16, 6.3.5.5
  hydrogencarbonate + L-glutamine + 2 ATP + H2O = carbamoyl phosphate + L-glutamate + 2 ADP + phosphate + 2 H(+) [RHEA:18633]
  hydrogencarbonate + NH4(+) + 2 ATP = carbamoyl phosphate + 2 ADP + phosphate + 2 H(+) [RHEA:18029]
  Cofactors: Mg(2+), Mn(2+)
  Evidence for the pathway: by sequence model

Sub-pathway: L-arginine from L-ornithine and carbamoyl phosphate
Step 1 of 3: Ornithine carbamoyltransferase, gene argF (HD_0232), UniProt Q7VP68, EC 2.1.3.3
  carbamoyl phosphate + L-ornithine = L-citrulline + phosphate + H(+) [RHEA:19513]
  Location: Cytoplasm
  Evidence for the pathway: by sequence model
Step 3 of 3: Argininosuccinate lyase, gene argH (HD_1033), UniProt Q7VME5, EC 4.3.2.1
  2-(N(omega)-L-arginino)succinate = fumarate + L-arginine [RHEA:24020]
  Location: Cytoplasm
  Evidence for the pathway: by sequence model
